Pathway figure: Possible signaling pathway activated by the phytol-based immunostimulant PHIS-01
Paper: Phytol-Derived Novel Isoprenoid Immunostimulants. Roshni Roy Chowdhury, et al. Front Immunol. 2012;3:49. PMC3342073, F3
Possible Homo sapiens genes, matched automatically to the figure's text: TLR6, IL18, NELFCD, MAPK11, MAPK14, NFKB1, NLRP3, IRF1, PYCARD, MAPK13, TLR7, TLR2, TXNIP, TLR10, TLR5, IL12A, TLR9, MAPK12, TLR3, TLR8, IL12B, TLR1, TLR4

Caption: Possible signaling pathway activated by the phytol-based immunostimulant PHIS-01. PHIS-01 induces IFN-γ, leading to the activation of the transcription factor IRF-1 that transcribes genes resulting in Th1 polarization, cytotoxic T-lymphocyte development, induction of apoptosis and also possibly the activation of NK cells. PHIS-01 induced apoptosis/necrosis can generate DAMPS leading to the activation of the Nlrp3 inflammasome and production of inflammatory cytokines. MyD88 and p38 mediated activation of NF-KB is probably induced by PHIS-01 indirectly via the activation of Toll-like or Nod-like receptors.
